Organism: Escherichia coli K-12
Assembly: Homotetramer

Components:
- hns (this complex, UniProt P0ACF8), 4 copies

Evidence: physical interaction evidence used in manual assertion (ECO:0000353); intact:EBI-6726389
References: PMID 17435766, PMID 18387844, PMID 10428473

Complex: H-NS complex, tetrameric
Complex Portal accession: CPX-1966
Also called: DNA-binding protein H-NS; histone-like protein H-NS; nucleoid protein H-NS; nucleoid-associated transcriptional repressor H-NS; histone-like protein HLP-II; Protein B1; Protein H1

Involved in bacterial nucleoid condensation and regulation of global gene expression by directly binding to promoter regions, regulation is generally negative although examples of positive regulation are known. Repression of transcription is mediated by cooperative spreading along the DNA (DNA stiffening) and by creating looped structures through formation of DNA-protein-DNA bridges. Recognises both structural and sequence-specific motifs in double-stranded DNA and binds preferably to bent DNA. Whilst dimerization is essential for its transcriptional repressor activity it may be the tetrameric form is more commonly found in vivo. Tetramerization is environmentally dependent and decreases under low ionic strength or temperature conditions. This environmental-dependency of the H-NS tetramer may allow for gene regulation under extreme conditions.the H-NS tetramer may allow for gene regulation under extreme conditions.

Properties: Homotetramer, also forms homodimer (CPX-1965) and possibly higher order oligomers. Dimer: MW ~ 30 kD Residue L30 appears to be essential for dimerization. NMR data suggests that the 2 central DNA binding regions are very flexible lacking a lot of structure which supports the idea that H-NS has a strong binding affinity for bent DNA.

Gene Ontology: DNA binding (GO:0003677); transcription regulatory region sequence-specific DNA binding (GO:0000976); bent DNA binding (GO:0003681); DNA-binding transcription factor activity (GO:0003700); H-NS complex (GO:1990121); bacterial nucleoid DNA packaging (GO:0036386); negative regulation of transcription, DNA-templated (GO:0045892)